MNXR103837: Enoyl Coenzyme A Hydratase

Reaction: (2E,13Z)-docosadienoyl-CoA + H2O = 3(S)-hydroxy-13cis-docosenoyl-CoA
Mass and charge balanced.

The same reaction in each source database:
- BiGG HMR_3219 (Enoyl Coenzyme A Hydratase): 3(S)-hydroxy-13cis-docosenoyl-CoA = H2O H2O + Trans,cis-2,13-docosadienoyl-CoA
- BiGG HMR_3335 (Enoyl Coenzyme A Hydratase): 3(S)-hydroxy-13cis-docosenoyl-CoA = H2O H2O + Trans,cis-2,13-docosadienoyl-CoA
- BiGG RE3231C (RE3231): H2O H2O + Trans,cis-2,13-docosadienoyl-CoA = 3(S)-hydroxy-13cis-docosenoyl-CoA
- BiGG RE3231R (RE3231): H2O H2O + Trans,cis-2,13-docosadienoyl-CoA = 3(S)-hydroxy-13cis-docosenoyl-CoA
- VMH HMR_3219: Water + trans,cis-2,13-docosadienoyl-CoA => 3(S)-hydroxy-13cis-docosenoyl-CoA
- VMH HMR_3335: Water + trans,cis-2,13-docosadienoyl-CoA => 3(S)-hydroxy-13cis-docosenoyl-CoA
- VMH RE3231C: 3(S)-hydroxy-13cis-docosenoyl-CoA => Water + trans,cis-2,13-docosadienoyl-CoA
- VMH RE3231R: 3(S)-hydroxy-13cis-docosenoyl-CoA => Water + trans,cis-2,13-docosadienoyl-CoA
